benzyloxycarbonyl-valyl-alanyl-aspartyl-fluoromethane
Mus musculus, Comparative Toxicogenomics Database, MeSH C103712

Interactions in context:
- benzyloxycarbonyl-valyl-alanyl-aspartyl-fluoromethane analog inhibits the reaction [Paraoxon results in increased expression of and affects the localization of BAX protein] (PMID 12831782)
- benzyloxycarbonyl-valyl-alanyl-aspartyl-fluoromethane analog inhibits the reaction [Paraoxon results in increased cleavage of and results in increased activity of CASP3 protein] (PMID 12831782)
- benzyloxycarbonyl-valyl-alanyl-aspartyl-fluoromethane inhibits the reaction [[triptolide co-treated with Lipopolysaccharides] results in increased expression of CASP3 protein modified form] (PMID 30633930)
- benzyloxycarbonyl-valyl-alanyl-aspartyl-fluoromethane analog inhibits the reaction [Paraoxon results in increased cleavage of and results in increased activity of CASP8 protein] (PMID 12831782)
- benzyloxycarbonyl-valyl-alanyl-aspartyl-fluoromethane analog inhibits the reaction [Paraoxon results in increased cleavage of and results in increased activity of CASP9 protein] (PMID 12831782)
- benzyloxycarbonyl-valyl-alanyl-aspartyl-fluoromethane inhibits the reaction [Doxorubicin results in increased activity of CASP9 protein] (PMID 29653124)
- benzyloxycarbonyl-valyl-alanyl-aspartyl-fluoromethane inhibits the reaction [[triptolide co-treated with Lipopolysaccharides] results in increased expression of PARP1 protein modified form] (PMID 30633930)
- benzyloxycarbonyl-valyl-alanyl-aspartyl-fluoromethane analog inhibits the reaction [Paraoxon results in increased expression of TRP53 protein] (PMID 12831782)

Effects on cell and tissue processes:
- benzyloxycarbonyl-valyl-alanyl-aspartyl-fluoromethane inhibits the reaction [[triptolide co-treated with Lipopolysaccharides] affects bile acid metabolic process], in Serum (PMID 30633930)
- benzyloxycarbonyl-valyl-alanyl-aspartyl-fluoromethane inhibits the reaction [[[triptolide co-treated with Lipopolysaccharides] affects bile acid metabolic process] which results in increased secretion of Bile Acids and Salts], in Serum (PMID 30633930)
- benzyloxycarbonyl-valyl-alanyl-aspartyl-fluoromethane inhibits the reaction [4-nitro-3-cresol results in decreased epithelial structure maintenance], in Nasal Mucosa (PMID 29307546)
- benzyloxycarbonyl-valyl-alanyl-aspartyl-fluoromethane inhibits the reaction [[triptolide co-treated with Lipopolysaccharides] results in decreased glucose homeostasis], in Serum (PMID 30633930)
- benzyloxycarbonyl-valyl-alanyl-aspartyl-fluoromethane inhibits the reaction [[[triptolide co-treated with Lipopolysaccharides] results in decreased glucose homeostasis] which results in decreased abundance of Blood Glucose], in Serum (PMID 30633930)
- benzyloxycarbonyl-valyl-alanyl-aspartyl-fluoromethane inhibits the reaction [Doxorubicin results in increased peptidase activator activity involved in apoptotic process], in Induced Pluripotent Stem Cells, Myocytes, Cardiac, Cells, Cultured (PMID 29653124)
- benzyloxycarbonyl-valyl-alanyl-aspartyl-fluoromethane analog inhibits the reaction [Paraoxon results in increased positive regulation of apoptotic process], in T-Lymphocytes, Cell Line, Tumor (PMID 12831782)
- benzyloxycarbonyl-valyl-alanyl-aspartyl-fluoromethane inhibits the reaction [Melphalan results in increased positive regulation of apoptotic process], in Myoblasts, Cell Line (PMID 22025197)
- benzyloxycarbonyl-valyl-alanyl-aspartyl-fluoromethane inhibits the reaction [phenacid results in increased positive regulation of apoptotic process], in Myoblasts, Cell Line (PMID 22025197)
- benzyloxycarbonyl-valyl-alanyl-aspartyl-fluoromethane inhibits the reaction [Staurosporine results in increased positive regulation of apoptotic process], in Myoblasts, Cell Line (PMID 22025197)
- benzyloxycarbonyl-valyl-alanyl-aspartyl-fluoromethane inhibits the reaction [[triptolide co-treated with Lipopolysaccharides] results in increased positive regulation of apoptotic process], in Liver (PMID 30633930)
- benzyloxycarbonyl-valyl-alanyl-aspartyl-fluoromethane inhibits the reaction [TNF protein results in increased positive regulation of cell death], in Hepatocytes, Cells, Cultured (PMID 24946281)
- benzyloxycarbonyl-valyl-alanyl-aspartyl-fluoromethane promotes the reaction [Ethanol promotes the reaction [TNF protein results in increased positive regulation of necroptotic process]], in Hepatocytes, Cells, Cultured (PMID 24946281)
- benzyloxycarbonyl-valyl-alanyl-aspartyl-fluoromethane inhibits the reaction [Oxidopamine results in increased positive regulation of neuron apoptotic process], in Mesencephalon, Dopaminergic Neurons, Cell Line (PMID 10397638)
- benzyloxycarbonyl-valyl-alanyl-aspartyl-fluoromethane inhibits the reaction [[triptolide co-treated with Lipopolysaccharides] results in increased positive regulation of neutrophil extravasation], in Liver (PMID 30633930)
- benzyloxycarbonyl-valyl-alanyl-aspartyl-fluoromethane inhibits the reaction [[triptolide co-treated with Lipopolysaccharides] affects regulation of glycogen metabolic process], in Liver (PMID 30633930)
- benzyloxycarbonyl-valyl-alanyl-aspartyl-fluoromethane inhibits the reaction [[[triptolide co-treated with Lipopolysaccharides] affects regulation of glycogen metabolic process] which results in decreased abundance of Liver Glycogen], in Liver (PMID 30633930)
